Nitrogen Metabolism in Escherichia coli O111:H- str. 11128
Subsystem of iECO111_1330, a genome-scale metabolic model of Escherichia coli O111:H- str. 11128. It holds 13 reactions and 16 genes.

1. 4-(2-Aminoethyl)-1,2-benzenediol:oxygen oxidoreductase(deaminating)(flavin-containing), EC 1.4.3.4, 1.4.9.2, 1.4.3.21, 1.4.99.4
   Dopamine + H2O + O2 → 3,4-Dihydroxyphenylacetaldehyde + Hydrogen peroxide + Ammonium  (periplasm)
   Genes: tynA

2. Allantoinase, EC 3.5.2.5
   Allantoin + H2O → Allantoate + H+  (cytosol)
   Genes: allB

3. Cyanate aminohydrolase, EC 4.2.1.104
   Cyanate + 3 H+ + Bicarbonate → 2 CO2 + Ammonium  (cytosol)
   Genes: cynS

4. Nitric oxide dioxygenase, EC 1.14.12.17
   NADH + 2 Nitric oxide + 2 O2 → H+ + NAD+ + 2 Nitrate  (cytosol)
   Genes: hmp

5. Nitric oxide dioxygenase, EC 1.14.12.17
   NADPH + 2 Nitric oxide + 2 O2 → H+ + NADP+ + 2 Nitrate  (cytosol)
   Genes: hmp

6. NADH:flavorubredoxin oxidoreductase, EC 1.7.1.14
   H+ + NADH + 2 Nitric oxide → H2O + Nitrous oxide + NAD+  (cytosol)
   Genes: norV and norW

7. Nitrate reductase (Ubiquinol-8)
   Nitrate [periplasm] + Ubiquinol-8 [cytosol] → H2O [periplasm] + Nitrite [periplasm] + Ubiquinone-8 [cytosol]
   Genes: (napB and napA) and napC and napG and napH

8. Nitrite Reductase (Ubiquinole-8, periplasm)
   2 H+ [periplasm] + Nitrite [periplasm] + 3 Ubiquinol-8 [cytosol] → 2 H2O [periplasm] + Ammonium [periplasm] + 3 Ubiquinone-8 [cytosol]
   Genes: nrfA and nrfB and nrfC and nrfD

9. Nitrite Reductase (Menaquinole-8, periplasm)
   2 H+ [periplasm] + 3 Menaquinol 8 [cytosol] + Nitrite [periplasm] → 2 H2O [periplasm] + 3 Menaquinone 8 [cytosol] + Ammonium [periplasm]
   Genes: nrfA and nrfB and nrfC and nrfD

10. Nitrate reductase (Menaquinol-8) (periplasm), EC 1.7.99.4
   Menaquinol 8 [cytosol] + Nitrate [periplasm] → H2O [periplasm] + Menaquinone 8 [cytosol] + Nitrite [periplasm]
   Genes: (napB and napA) and napC

11. Phenethylamine oxidase, EC 1.4.3.4, 1.4.3.22, 1.4.3.21, 1.4.3.6
   H2O + O2 + Phenethylamine → Hydrogen peroxide + Ammonium + Phenylacetaldehyde  (periplasm)
   Genes: tynA

12. Tyramine:oxygen oxidoreductase(deaminating)(flavin-containing) (periplasm), EC 1.4.3.4, 1.4.3.22, 1.4.9.2, 1.4.3.21, 1.4.99.4
   H2O + O2 + Tyramine → 4-Hydroxyphenylacetaldehyde + Hydrogen peroxide + Ammonium  (periplasm)
   Genes: tynA

13. Ureidoglycolate hydrolase, EC 3.5.3.19, 3.5.1.116
   H2O + 2 H+ + (-)-Ureidoglycolate → CO2 + Glyoxylate + 2 Ammonium  (cytosol)
   Genes: allA

Genes: tynA, allB, cynS, hmp, norV, norW, napB, napA, napC, napG, napH, nrfA, nrfB, nrfC, nrfD, allA